Pathway figure: Central role for endothelial human deneddylase-1/SENP8 in fine-tuning the vascular inflammatory response
Paper: Central role for endothelial human deneddylase-1/SENP8 in fine-tuning the vascular inflammatory response. Stefan F. Ehrentraut, et al. J Immunol. ;190(1):392-400. PMC3529810, F7
Possible Homo sapiens genes, matched automatically to the figure's text: CUL2, NEDD8, CUL1, SENP8, TLR4, IL6, IFNG
Possible Mus musculus genes, matched automatically to the figure's text: Nedd8, Senp8, oh, Il1, Il6, Ifng

Caption: NFκB pathway (left). Proinflammatory stimuli, such as LPS, facilitate the phosphorylation of IκB and result in the recognition of P-IκB by the Cullin-1-Nedd8-Skp-βTRCP complex, culminating in its polyubiquitination and proteasomal degradation. The rate-limiting step for this is the conjugation of NEDD8 to Cullin-1. Neddylation is achieved through a multi-enzyme process, wherein SENP8 enables cleavage of the NEDD8-precursor and promotes NEDD8 conjugation to the Cullins. Loss of SENP8, or pharmacological inhibition of NEDD8 conjugation by MLN4924, prevents activation of Cullin-1 and thus prevents liberation of NFκB from IκB, resulting in quenched pro-inflammatory signaling. HIFα pathway (right). In contrast to NFκB, HIFα in its hydroxylated form is degraded by the proteasome after ubiquitination through the von Hippel Lindau protein (pVHL). pVHL in its activated form contains neddylated Cullin-2, thereby controlling cellular HIFα levels. Use of MLN4924 prevents Cullin-2 neddylation, and as shown in this study leads to higher levels of the hydroxylated HIFα isoform.
